Protein: G6PC1 (glucose-6-phosphatase catalytic subunit 1)
Species: Homo sapiens
Database: PhosphoSitePlus regulatory sites
Protein type: Carbohydrate Metabolism - galactose; Carbohydrate Metabolism - glycolysis and gluconeogenesis; Carbohydrate Metabolism - starch and sucrose; EC 3.1.3.9; Endoplasmic reticulum; Membrane protein, integral; Membrane protein, multi-pass; Phosphatase (non-protein); Transporter; Transporter, SLC family
UniProt: P35575

Modified sites with a known effect (2):
- H119 phosphorylation: GPGSPSGhAMGTAGV | domain PAP2; TM | function: enzymatic activity, induced | note: Likely that H119 is the phosphate acceptor in G6PC. | PMID 7744838
- H176 phosphorylation: SRIYLAAhFPHQVVA | domain PAP2 | function: intracellular localization; enzymatic activity, induced | note: phosphate acceptor in Glc-6-Pase-Beta, phosphoryl enzyme intermediate during Glc-6-P hydrolysis; phosphoryl acceptor, essential for G6Pase activity | PMID 14718531; 9497333
